bud emergence protein 1
KEGG ortholog K11237
Symbol: BEM1

Pathways:
MAPK signaling pathway - yeast (map04011)

Genes in model organisms:
Saccharomyces cerevisiae (budding yeast): BEM1
Schizosaccharomyces pombe (fission yeast): scd2

References:
Gao XD et al. Sequential and distinct roles of the cadherin domain-containing protein Axl2p in cell polarization in yeast cell cycle. Mol Biol Cell 18:2542-60 (2007) PMID:17460121
Yamaguchi Y et al. A novel Cdc42-interacting domain of the yeast polarity establishment protein Bem1. Implications for modulation of mating pheromone signaling. J Biol Chem 282:29-38 (2007) PMID:17090539
